Caption: Clinical pathway to metastatic castration resistant prostate cancer (mCRPC) with the current treatment options.
Paper: Clinical Actionability of the Genomic Landscape of Metastatic Castration Resistant Prostate Cancer. Wout Devlies, et al. Cells. 2020 Nov;9(11):2494. PMC7698403, F1
Pathway figure: Clinical pathway to metastatic castration resistant prostate cancer (mCRPC) with the current treatment options
